L-seryl-[pyruvate dehydrogenase E1 alpha subunit] (cpd42500) in ModelSEED biochemistry

Formed in:
- H2O + O-phospho-L-seryl-[pyruvate dehydrogenase E1 alpha subunit] <=> Phosphate + L-seryl-[pyruvate dehydrogenase E1 alpha subunit] (rxn48772)
Consumed in:
- ATP + L-seryl-[pyruvate dehydrogenase E1 alpha subunit] <=> ADP + H+ + O-phospho-L-seryl-[pyruvate dehydrogenase E1 alpha subunit] (rxn49524)